Pathway: L-valine biosynthesis
Organism: Saccharolobus islandicus (strain M.14.25 / Kamchatka #1) (Sulfolobus islandicus)

Class: Amino-acid biosynthesis

Sub-pathway: L-valine from pyruvate
Step 2 of 4: Ketol-acid reductoisomerase (NADP(+)), gene ilvC (M1425_1555), UniProt C3MW82, EC 1.1.1.86
  (2R)-2,3-dihydroxy-3-methylbutanoate + NADP(+) = (2S)-2-acetolactate + NADPH + H(+) [RHEA:22068]
  (2R,3R)-2,3-dihydroxy-3-methylpentanoate + NADP(+) = (S)-2-ethyl-2-hydroxy-3-oxobutanoate + NADPH + H(+) [RHEA:13493]
  Cofactors: Mg(2+)
  Evidence for the pathway: by sequence model
Step 3 of 4: Dihydroxy-acid dehydratase, gene ilvD (M1425_2257), UniProt C3MS47, EC 4.2.1.9
  (2R)-2,3-dihydroxy-3-methylbutanoate => 3-methyl-2-oxobutanoate + H2O [RHEA:24809]
  (2R,3R)-2,3-dihydroxy-3-methylpentanoate => (S)-3-methyl-2-oxopentanoate + H2O [RHEA:27694]
  Cofactors: [2Fe-2S] cluster, Mg(2+)
  Function: Functions in the biosynthesis of branched-chain amino acids. Catalyzes the dehydration of (2R,3R)-2,3-dihydroxy-3-methylpentanoate (2,3-dihydroxy-3-methylvalerate) into 2-oxo-3-methylpentanoate (2-oxo-3-methylvalerate) and of (2R)-2,3-dihydroxy-3-methylbutanoate (2,3-dihydroxyisovalerate) into 2-oxo-3-methylbutanoate (2-oxoisovalerate), the penultimate precursor to L-isoleucine and L-valine, respectively.
  Evidence for the pathway: by sequence model
